MNXR166402: D-aminoacyl-tRNA deacylase

Reaction: tRNA(Tyr) (MNXM1091294) + D-tyrosine (MNXM5704) = D-tyrosyl-tRNA(Tyr) (MNXM1091331) + H2O (WATER)
Not balanced or not checked.
EC numbers: 3.1.1.96 (D-aminoacyl-tRNA deacylase)

The same reaction in each source database:
- Rhea 25347: D-tyrosyl-tRNA(Tyr) + H2O = D-tyrosine + tRNA(Tyr)
